Szappanos2011_GeneticInteractionNetwork_YeastMetabolism (BioModels MODEL1107190000): Methionine Metabolism
Organism: Saccharomyces cerevisiae
20 reactions and 16 genes.

- L Cystathionine + H2O => L Homocysteine + Ammonium + Pyruvate in the peroxisome. cystathione b lyase peroxisomal (EC 4.4.1.8), encoded by STR3.
- Acetyl CoA + L Homoserine <=> O Acetyl L homoserine + CoA in the cytosol. homoserine O trans acetylase (EC 2.3.1.31), encoded by MET2.
- O Acetyl L homoserine + Methanethiol => Acetate + H + L Methionine in the cytosol. O acetylhomoserine thiol lyase (EC 4.2.99.10), encoded by MET17.
- ATP + H2O + L Methionine => S Adenosyl L methionine + Phosphate + Diphosphate in the cytosol. methionine adenosyltransferase (EC 2.5.1.6), encoded by SAM2 or SAM1.
- S Adenosyl L methionine + H => S Adenosylmethioninamine + CO2 in the cytosol. adenosylmethionine decarboxylase (EC 4.1.1.50), encoded by SPE2.
- S Adenosyl L methionine + 2 3 Carboxy 3 aminopropyl L histidine => S Adenosyl L homocysteine + 2 3 Carboxy 3 methylammonio propyl L histidine + H in the cytosol. diphthine synthase (EC 2.1.1.98), encoded by DPH5.
- S Adenosyl L homocysteine + H2O => Adenosine + L Homocysteine in the cytosol. adenosylhomocysteinase (EC 3.3.1.1), encoded by SAH1.
- 5 Methyltetrahydrofolate + L Homocysteine => H + L Methionine + 5 6 7 8 Tetrahydrofolate in the cytosol. methionine synthase (EC 2.1.1.13), encoded by MET6.
- L Homocysteine + 5 Methyltetrahydropteroyltri L glutamate => Tetrahydropteroyltri L glutamate + L Methionine in the cytosol. 5 methyltetrahydropteroyltriglutamate homocysteine S methyltransferase (EC 2.1.1.14), encoded by MET6.
- O Acetyl L homoserine + Hydrogen sulfide => Acetate + H + L Homocysteine in the cytosol. O acetylhomoserine thiol lyase (EC 4.2.99.8), encoded by MET17.
- O Acetyl L homoserine + L Cysteine => Acetate + L Cystathionine + H in the cytosol. metb1 (EC 2.5.1.48), encoded by STR2.
- L Cystathionine + H2O => 2 Oxobutanoate + L Cysteine + Ammonium in the cytosol. cystathionine g lyase (EC 4.4.1.1), encoded by CYS3.
- H2O + O Succinyl L homoserine <=> 2 Oxobutanoate + H + Ammonium + Succinate in the cytosol. O succinylhomoserine lyase elimination reversible (EC 4.2.99.9), encoded by YML082W.
- L Cysteine + O Succinyl L homoserine => L Cystathionine + H + Succinate in the cytosol. O succinylhomoserine lyase L cysteine (EC 4.2.99.9), no gene assigned.
- L Cystathionine + H2O => L Homocysteine + Ammonium + Pyruvate in the cytosol. cystathionine b lyase (EC 4.4.1.8), encoded by IRC7.
- 5 Methylthioadenosine + Phosphate => 5 Methylthio 5 deoxy D ribose 1 phosphate + Adenine in the cytosol. 5 methylthioadenosine phosphorylase (EC 2.4.2.28), encoded by MEU1.
- 5 Methylthio 5 deoxy D ribose 1 phosphate <=> 5 Methylthio 5 deoxy D ribulose 1 phosphate in the cytosol. 5 methylthioribose 1 phosphate isomerase (EC 5.3.1.23), no gene assigned.
- 5 Methylthio 5 deoxy D ribulose 1 phosphate => 2 3 diketo 5 methylthio 1 phosphopentane + H2O in the cytosol. 5 Methylthio 5 deoxy D ribulose 1 phosphate dehydratase (EC 4.2.1.109), no gene assigned.
- 2 3 diketo 5 methylthio 1 phosphopentane + 3 H2O => 2 keto 4 methylthiobutyrate + Formate + 6 H + Phosphate in the cytosol. 2 3 diketo 5 methylthio 1 phosphopentane degradation reaction, encoded by ADI1 and UTR4.
- 2 keto 4 methylthiobutyrate + L Glutamate => 2 Oxoglutarate + L Methionine in the cytosol. 2 keto 4 methylthiobutyrate transamination (EC 2.6.1.5, 2.6.1.57), no gene assigned.

Genes: SPE2, SAH1, MET17, CYS3, IRC7, STR3, DPH5, ADI1, UTR4, MET2, SAM2, SAM1, STR2, MET6, MEU1, YML082W